(R)-pantothenate biosynthesis in Bacillus cereus (strain 03BB102)

Class: Cofactor biosynthesis

Sub-pathway: (R)-pantoate from 3-methyl-2-oxobutanoate
Step 1 of 2: 3-methyl-2-oxobutanoate hydroxymethyltransferase, gene panB (BCA_1598), UniProt C1EN36, EC 2.1.2.11
  (6R)-5,10-methylene-5,6,7,8-tetrahydrofolate + 3-methyl-2-oxobutanoate + H2O = 2-dehydropantoate + (6S)-5,6,7,8-tetrahydrofolate [RHEA:11824]
  Cofactors: Mg(2+)
  Location: Cytoplasm
  Evidence for the pathway: by sequence model

Sub-pathway: beta-alanine from L-aspartate
Step 1 of 1: Aspartate 1-decarboxylase, gene panD (BCA_1600), UniProt C1EN38, EC 4.1.1.11
  L-aspartate + H(+) = beta-alanine + CO2 [RHEA:19497]
  Cofactors: pyruvate
  Location: Cytoplasm
  Evidence for the pathway: by sequence model

Sub-pathway: (R)-pantothenate from (R)-pantoate and beta-alanine
Step 1 of 1: Pantothenate synthetase, gene panC (BCA_1599), UniProt C1EN37, EC 6.3.2.1
  (R)-pantoate + beta-alanine + ATP = (R)-pantothenate + AMP + diphosphate + H(+) [RHEA:10912]
  Location: Cytoplasm
  Evidence for the pathway: by sequence model
